Ingenuity Pathway Analysis of proteins significantly altered in heat stressed pigs
Proteomic analysis of the response of porcine adrenal gland to heat stress. Jun-Yu Li, et al. Res Vet Sci. 2019 Feb;122:102-110. PMC7111741, Fig. 5

Ingenuity Pathway Analysis of proteins significantly altered in heat stressed pigs. Red, up-regulated proteins; green, down-regulated proteins significantly; white, proteins known to be in the network but were not identified in our study. The colour depth shows the magnitude of the change in protein expression level. The shapes are suggestive of the molecular class(i.e., protein family). Lines connecting the molecules indicate the relationship between molecules. Dashed lines demonstrate indirect interactions, and solid lines demonstrate direct interactions. The arrow styles demonstrate specific molecular relationships and the directionality of the interaction. (For interpretation of the references to colour in this figure legend, the reader is referred to the web version of this article.)
